type I lipoteichoic acid biosynthesis (S. aureus) (MetaCyc pathway; reactions matched in BKMS-react)

1. phosphatidylglycerophosphate + H2O = phosphatidylglycerol + phosphate
   enzyme: phosphatidylglycerophosphatase (EC 3.1.3.27) [Homo sapiens PTPMT1; Mus musculus Ptpmt1; Saccharomyces cerevisiae S288C GEP4; Escherichia coli K-12 pgpA, pgpB, pgpC; Arabidopsis thaliana PGPP1, PTPMT1, PTPMT2; Bacillus subtilis subsp. subtilis str. 168 pgpB, pgpP]
   note: natural substrates, generic
   ids: KEGG R02029; MetaCyc PGPPHOSPHA-RXN; BRENDA BR11741,BS446527
2. CTP + phosphatidate = diphosphate + CDP-diacylglycerol
   enzyme: phosphatidate cytidylyltransferase (EC 2.7.7.41) [Homo sapiens CDS1, CDS2, TAMM41; Mus musculus Cds1, Cds2, Tamm41; Saccharomyces cerevisiae S288C CDS1, TAM41; Escherichia coli K-12 cdsA, ynbB; Arabidopsis thaliana CDS1, CDS2, CDS3, CDS4, CDS5; Bacillus subtilis subsp. subtilis str. 168 cdsA]
   note: natural substrates
   ids: KEGG R01799; MetaCyc CDPDIGLYSYN-RXN; SABIO-RK 336; BRENDA BR47885
3. UTP + alpha-D-glucose 1-phosphate = diphosphate + UDP-glucose
   enzyme: UDP-N-acetylglucosamine diphosphorylase (EC 2.7.7.23) [Homo sapiens UAP1; Mus musculus Uap1; Saccharomyces cerevisiae S288C QRI1; Escherichia coli K-12 glmU; Arabidopsis thaliana GLCNAC1PUT1, GLCNAC1PUT2; Bacillus subtilis subsp. subtilis str. 168 glmU]; glucose-1-phosphate thymidylyltransferase (EC 2.7.7.24) [Escherichia coli K-12 rfbA, rffH; Bacillus subtilis subsp. subtilis str. 168 rmlA]; nucleoside-triphosphate-aldose-1-phosphate nucleotidyltransferase (EC 2.7.7.28); glucose-1-phosphate cytidylyltransferase (EC 2.7.7.33) [Bacillus subtilis subsp. subtilis str. 168 yfnH]; glucuronate-1-phosphate uridylyltransferase (EC 2.7.7.44); UTP-monosaccharide-1-phosphate uridylyltransferase (EC 2.7.7.64) [Arabidopsis thaliana USP]; UDP-N-acetylgalactosamine diphosphorylase (EC 2.7.7.83) [Homo sapiens UAP1; Mus musculus Uap1; Arabidopsis thaliana GLCNAC1PUT1, GLCNAC1PUT2]; UTP-glucose-1-phosphate uridylyltransferase (EC 2.7.7.9) [Homo sapiens UGP2; Mus musculus Ugp2; Saccharomyces cerevisiae S288C UGP1, YHL012W; Escherichia coli K-12 galF, galU; Arabidopsis thaliana GLCNAC1PUT2, UGP1, UGP2, UGP3; Bacillus subtilis subsp. subtilis str. 168 gtaB, yngB, ytdA]
   note: UDP-sugar pyrophosphorylase; natural substrates
   ids: KEGG R00289,R08845; MetaCyc GLUC1PURIDYLTRANS-RXN; SABIO-RK 68,8973; BRENDA BR47905,BR48768,BS383404
4. CDP-diacylglycerol + sn-glycerol 3-phosphate = CMP + 1-(3-sn-phosphatidyl)-sn-glycerol 3-phosphate
   enzyme: CDP-diacylglycerol-glycerol-3-phosphate 1-phosphatidyltransferase (EC 2.7.8.5) [Homo sapiens PGS1; Mus musculus Pgs1; Saccharomyces cerevisiae S288C PGS1; Escherichia coli K-12 pgsA; Arabidopsis thaliana PGPS1, PGPS2; Bacillus subtilis subsp. subtilis str. 168 pgsA]; CDP-diacylglycerol-serine O-phosphatidyltransferase (EC 2.7.8.8) [Saccharomyces cerevisiae S288C CHO1; Escherichia coli K-12 pssA; Bacillus subtilis subsp. subtilis str. 168 pssA]
   note: natural substrates
   ids: KEGG R01801; MetaCyc PHOSPHAGLYPSYN-RXN; SABIO-RK 276; BRENDA BR47986,BS358731
5. UDP-alpha-D-glucose + 1,2-diacyl-3-O-(beta-D-glucopyranosyl)-sn-glycerol = 1,2-diacyl-3-O-[beta-D-glucopyranosyl-(1->6)-O-beta-D-glucopyranosyl]-sn-glycerol + UDP
   enzyme: diglucosyl diacylglycerol synthase (1,6-linking) (EC 2.4.1.315) [Bacillus subtilis subsp. subtilis str. 168 ugtP]
   note: natural substrates, generic
   ids: KEGG R04377; MetaCyc RXN-15117; BRENDA BR50947
6. ATP + D-alanine + holo-[D-alanyl-carrier protein] = AMP + diphosphate + D-alanyl-[D-alanyl-carrier protein]
   enzyme: D-alanine-[D-alanyl-carrier protein] ligase (EC 6.2.1.54) [Bacillus subtilis subsp. subtilis str. 168 dltA]
   note: natural substrates, protein
   ids: MetaCyc RXN-18014; BRENDA BR52380
7. UDP-N-acetyl-alpha-D-glucosamine + di-trans,octa-cis-undecaprenyl phosphate = N-acetyl-alpha-D-glucosaminyl-phospho-ditrans,octacis-undecaprenol + UDP
   enzyme:  (EC 2.4.2); no enzyme assigned
   note: Atom mapping was determined according to |CITS: [26729507]|.; natural substrates
   ids: MetaCyc RXN-18036
8. D-alanyl-[D-alanyl carrier protein] + phosphatidylglycerol = 2-O-D-alanyl-1-O-phosphatidylglycerol + holo [D-alanyl carrier protein]
   enzyme:  (EC 2.3.2.M5)
   note: natural substrates, generic, protein
   ids: MetaCyc RXN-18013
9. phosphatidylglycerol + 1,2-diacyl-3-O-[beta-D-glucopyranosyl-(1->6)-O-beta-D-glucopyranosyl]-sn-glycerol = 1,2-diacyl-3-O-[6-O-(sn-glycerol phospho)-(beta-D-glucopyranosyl-(1->6)-O-beta-D-glucopyranosyl)]-sn-glycerol + 1,2-diacyl-sn-glycerol
   enzyme:  (EC 2.7.8.M3)
   note: natural substrates, generic
   ids: MetaCyc RXN-18035
10. phosphatidylglycerol + 1,2-diacyl-3-O-[6-O-(sn-glycerol phospho)-(beta-D-glucopyranosyl-(1->6)-O-beta-D-glucopyranosyl)]-sn-glycerol = 1,2-diacyl-3-O-[6-O-(sn-glycerol phospho)n-(sn-glycerol phospho)-(beta-D-glucopyranosyl-(1->6)-O-beta-D-glucopyranosyl)]-sn-glycerol + 1,2-diacyl-sn-glycerol
   enzyme:  (EC 2.7.8.M4)
   note: natural substrates, generic, polymer
   ids: MetaCyc RXN-18037
11. phosphatidylglycerol = phosphatidylglycerol
   enzyme: no enzyme assigned
   note: natural substrates, generic
   ids: MetaCyc TRANS-RXN-1533
12. UDP-glucose + 1,2-diacyl-sn-glycerol = UDP + 3-D-glucosyl-1,2-diacyl-sn-glycerol
   enzyme: diglucosyl diacylglycerol synthase (1,6-linking) (EC 2.4.1.315) [Bacillus subtilis subsp. subtilis str. 168 ugtP]; monoglucosyldiacylglycerol synthase (EC 2.4.1.336); 1,2-diacylglycerol 3-alpha-glucosyltransferase (EC 2.4.1.337)
   note: natural substrates, generic
   ids: KEGG R02689; MetaCyc 2.4.1.157-RXN,RXN-16648; BRENDA BR47650,BR51523
13. 1,2-diacyl-3-O-[beta-D-glucopyranosyl-(1->6)-O-beta-D-glucopyranosyl]-sn-glycerol = 1,2-diacyl-3-O-[beta-D-glucopyranosyl-(1->6)-O-beta-D-glucopyranosyl]-sn-glycerol
   enzyme: no enzyme assigned
   note: natural substrates, generic
   ids: MetaCyc TRANS-RXN-315
14. N-acetyl-alpha-D-glucosaminyl-phospho-ditrans,octacis-undecaprenol + 1,2-diacyl-3-O-[6-O-(sn-glycerol phospho)n-(sn-glycerol phospho)-(beta-D-glucopyranosyl-(1->6)-O-beta-D-glucopyranosyl)]-sn-glycerol = 1,2-diacyl-3-O-[6-O-(2-O-N-acetyl-alpha-D-glucosamine-sn-glycerol phospho)n-(sn-glycerol phospho)-(beta-D-glucopyranosyl-(1->6)-O-beta-D-glucopyranosyl)]-sn-glycerol + di-trans,octa-cis-undecaprenyl phosphate + H+
   enzyme:  (EC 2.4.2)
   note: natural substrates, generic, polymer
   ids: MetaCyc RXN-18038
15. N-acetyl-alpha-D-glucosaminyl-phospho-ditrans,octacis-undecaprenol = N-acetyl-alpha-D-glucosaminyl-phospho-ditrans,octacis-undecaprenol
   enzyme: no enzyme assigned
   note: natural substrates
   ids: MetaCyc TRANS-RXN-316
16. 2-O-D-alanyl-1-O-phosphatidylglycerol + 1,2-diacyl-3-O-[6-O-(2-O-N-acetyl-alpha-D-glucosamine-sn-glycerol phospho)n-(sn-glycerol phospho)-(beta-D-glucopyranosyl-(1->6)-O-beta-D-glucopyranosyl)]-sn-glycerol = phosphatidylglycerol + type I lipoteichoate
   enzyme:  (EC 2.3.1.M32)
   note: natural substrates, generic, polymer
   ids: MetaCyc RXN-18039
17. ATP + 1,2-diacyl-sn-glycerol = ADP + 1,2-diacyl-sn-glycerol 3-phosphate
   enzyme: diacylglycerol kinase (ATP) (EC 2.7.1.107) [Homo sapiens AGK, DGKA, DGKB, DGKD, DGKE, DGKG, DGKH, DGKI, DGKK, DGKQ, DGKZ; Mus musculus Agk, Dgka, Dgkb, Dgkd, Dgke, Dgkg, Dgkh, Dgki, Dgkq, Dgkz; Escherichia coli K-12 dgkA; Arabidopsis thaliana DGK1, DGK2, DGK3, DGK4, DGK5, DGK6, DGK7; Bacillus subtilis subsp. subtilis str. 168 dagK]; ceramide kinase (EC 2.7.1.138) [Homo sapiens AGK, CERK; Mus musculus Agk, Cerk; Arabidopsis thaliana CERK]; acylglycerol kinase (EC 2.7.1.94) [Homo sapiens AGK; Mus musculus Agk]
   note: natural substrates
   ids: KEGG R02240; MetaCyc DIACYLGLYKIN-RXN; SABIO-RK 2211; BRENDA BR47721
Gene names in square brackets are Swiss-Prot proteins with that EC number.